Antibodies, Antineutrophil Cytoplasmic
Homo sapiens, Comparative Toxicogenomics Database, MeSH D019268

Interactions in context:
- Cocaine affects the reaction [Antibodies, Antineutrophil Cytoplasmic binds to ELANE protein] (PMID 18438818)
- [Cocaine affects the reaction [Antibodies, Antineutrophil Cytoplasmic binds to ELANE protein]] which results in decreased activity of ELANE protein (PMID 18438818)
- Cocaine affects the reaction [Antibodies, Antineutrophil Cytoplasmic binds to PRTN3 protein] (PMID 18438818)
